Nutrient Transporters by Metabolic and Environmental Stresses
Regulation of Nutrient Transporters by Metabolic and Environmental Stresses. Markus Babst. Curr Opin Cell Biol. ;65:35-41. PMC7501145, F1

Model of APC transporter regulation (see for descriptions of the various proteins). A) Cell surface expression of APC transporters is regulated by the metabolism of the cell. AMPK is activated by low energy levels which increases APC transporter downregulation by regulating eisosomes and ART adaptors. Furthermore, high nutrient levels (e.g. amino acids) cause APC transporter degradation by stabilizing the inward-open conformation of the corresponding transporter. Glucose transporters (MFS transporters) are not proton driven and are regulated by AMPK in opposite way compared to the APC transporters (low energy levels stabilize these transporters). B) Stress conditions such as heat-shock, hypoosmotic shock, high pH or the presence of hydrophilic compounds increase fluidity of the plasma membrane, which results in the disassembly of the eisosome membrane domain (eisosome flattening). As a result of high membrane fluidity, APC transporters are highly active (even in absence of substrate), resulting in efficient ubiquitination and degradation of these transporters. In addition, eisosome flattening activates the TORC2-mediated stress response pathway.

Possible Homo sapiens genes, matched automatically to the figure's text: SIM2, SIM1, LSP1, APC
